Protein: Phlpp2 (PH domain and leucine rich repeat protein phosphatase 2)
Species: Mus musculus
Database: PhosphoSitePlus regulatory sites
Protein type: EC 3.1.3.16; PHOSPHATASE; Protein phosphatase, Ser/Thr (non-receptor); Tumor suppressor
UniProt: Q8BXA7

Modified sites with a known effect (2):
- S1116 phosphorylation: PRPERRCsLHPASSA | function: protein degradation; molecular association, regulation | protein binding: KCTD17 (induced) | PMID 28859855
- S1207 phosphorylation: FGIRRQNsVNSGILL | function: protein degradation; molecular association, regulation | protein binding: KCTD17 (induced) | PMID 28859855
